MNXR95726: Alcohol dehydrogenase (ethanol, NADP)

Reaction: ethanol + NADP(+) = H(+) + NADPH + acetaldehyde
Mass and charge balanced.
EC numbers: 1.1.1.1 (alcohol dehydrogenase); 1.1.1.184 (carbonyl reductase (NADPH)); 1.1.1.2 (alcohol dehydrogenase (NADP(+))); 1.1.1.21 (aldose reductase); 1.1.1.71 (alcohol dehydrogenase [NAD(P)(+)])

The same reaction in each source database:
- BiGG ALCD2y (Alcohol dehydrogenase (ethanol, NADP)): Acetaldehyde + H+ + Nicotinamide adenine dinucleotide phosphate - reduced = Ethanol + Nicotinamide adenine dinucleotide phosphate
- BiGG ALCDH_nadp_hi (Alcohol dehydrogenase (ethanol, NADP), chloroplast): Ethanol + Nicotinamide adenine dinucleotide phosphate = Acetaldehyde + H+ + Nicotinamide adenine dinucleotide phosphate - reduced
- KEGG R00746 (ethanol:NADP+ oxidoreductase): Ethanol + NADP+ <=> Acetaldehyde + NADPH + H+
- MetaCyc RXN-12484: ethanol + NADP+ <=> acetaldehyde + NADPH + H+
- SABIO-RK 49: Ethanol + NADP+ = H+ + NADPH + Acetaldehyde
- ModelSEED rxn00536 (Ethanol:NADP+ oxidoreductase; R00746; alcohol dehydrogenase (ethanol, NADP); alcoholdehydrogenase-ethanol-NADP): NADP + Ethanol = NADPH + H+ + Acetaldehyde
- ModelSEED rxn34194 (alcohol dehydrogenase (ethanol, NADP), chloroplast; Ethanol:NADP+ oxidoreductase; R_ALCDH(nadp)hi; alcohol dehydrogenase (ethanol, NADP); alcoholdehydrogenase-ethanol-NADP): NADPH + H+ + Acetaldehyde = NADP + Ethanol
- VMH ALCD2y: Nicotinamide adenine dinucleotide phosphate + Ethanol => Nicotinamide adenine dinucleotide phosphate - reduced + h + Acetaldehyde
- VMH ALCD2yf: Nicotinamide adenine dinucleotide phosphate + Ethanol => h + Nicotinamide adenine dinucleotide phosphate - reduced + Acetaldehyde
